Protein lipoylation via exogenous pathway in Yersinia pseudotuberculosis serotype O:1b (strain IP 31758)

Class: Protein modification

Sub-pathway: protein N(6)-(lipoyl)lysine from lipoate
Step 1 of 2: Lipoate-protein ligase A, gene lplA (YpsIP31758_1733), UniProt A7FHI0, EC 6.3.1.20
  L-lysyl-[lipoyl-carrier protein] + (R)-lipoate + ATP = N(6)-[(R)-lipoyl]-L-lysyl-[lipoyl-carrier protein] + AMP + diphosphate + H(+) [RHEA:49288]
  Location: Cytoplasm
  Function: Catalyzes both the ATP-dependent activation of exogenously supplied lipoate to lipoyl-AMP and the transfer of the activated lipoyl onto the lipoyl domains of lipoate-dependent enzymes.
  Evidence for the pathway: by sequence model
Step 2 of 2: Lipoate-protein ligase A, gene lplA (YpsIP31758_1733), UniProt A7FHI0, EC 6.3.1.20
  L-lysyl-[lipoyl-carrier protein] + (R)-lipoate + ATP = N(6)-[(R)-lipoyl]-L-lysyl-[lipoyl-carrier protein] + AMP + diphosphate + H(+) [RHEA:49288]
  Location: Cytoplasm
  Evidence for the pathway: by sequence model
